GDP-6-deoxy-D-altro-heptose biosynthesis

Organisms with evidence: Campylobacter jejuni subsp. jejuni 81-176, Campylobacter jejuni subsp. jejuni NCTC 11168 = ATCC 700819
Source: MetaCyc
The source copy stores no step order; order and directions below are inferred from shared metabolites.

Reaction steps:
1. GDP-D-glycero-α-D-manno-heptose => GDP-6-deoxy-4-keto-D-lyxo-heptose + H2O (EC 4.2.1.-; RXN-16160)
   enzyme: GDP-D-glycero-D-manno-heptose 6-dehydratase, encoded by dmhA (Q8G8E4)
   enzyme: GDP-D-glycero-α-D-manno-heptose 4,6-dehydratase [Campylobacter jejuni subsp. jejuni 81-176], encoded by ddahA (Q29VV7); cofactors: NAD+
2. GDP-6-deoxy-4-keto-D-lyxo-heptose <=> GDP-6-deoxy-4-keto-D-arabino-heptose (EC 5.1.3.-; RXN-16161)
   enzyme: GDP-6-deoxy-4-keto-D-lyxo-heptose 3-epimerase [Campylobacter jejuni subsp. jejuni 81-176], encoded by ddahB (Q29VV4)
   enzyme: GDP-6-deoxy-4-keto-D-lyxo-heptose 3-epimerase, gene not recorded
   enzyme: GDP-6-deoxy-4-keto-D-lyxo-heptose 3-epimerase [Campylobacter jejuni], encoded by mlghB
3. GDP-6-deoxy-4-keto-D-arabino-heptose + NADPH + H+ => GDP-6-deoxy-D-altro-heptose + NADP+ (EC 1.1.1.-; RXN-16162)
   enzyme: GDP-6-deoxy-4-keto-D-arabino-heptose 4-reductase [Campylobacter jejuni subsp. jejuni 81-176], encoded by ddahC (A0A0H3PBA7)
4. GDP-6-deoxy-4-keto-D-lyxo-heptose + NAD(P)H + H+ => GDP-6-deoxy-D-manno-heptose + NAD(P)+ (EC 1.1.1.-; RXN-16164)
   enzyme: GDP-6-deoxy-4-keto-D-lyxo-heptose 4-reductase [Campylobacter jejuni subsp. jejuni 81-176], encoded by wcaG81176 (Q5M6Q8)
   enzyme: GDP-6-deoxy-4-keto-D-lyxo-heptose 4-reductase, encoded by dmhB (Q8GJ88)
   enzyme: GDP-6-deoxy-4-keto-D-lyxo-heptose 4-reductase [Campylobacter jejuni], encoded by wcaGNCTC (Cj1427c)
   follows step 1

Genes (8): dmhA, ddahA, ddahB, mlghB, ddahC, wcaG81176, dmhB, wcaGNCTC

Identifier: PWY-7610
Pathway class: GDP-sugar Biosynthesis
Expected taxonomic range: Bacteria
Key reactions: GDP-6-deoxy-4-keto-D-arabino-heptose 4-reductase; GDP-6-deoxy-4-keto-D-lyxo-heptose 3-epimerase
